Candidate Homo sapiens genes, from OCR of the figure and alias matching: KEAP1, XM, PTEN, GSK3B, IHO1, CAT, SIRT1, UCP2
Candidate Mus musculus genes, from OCR of the figure and alias matching: Keap1, 106821731, Pten, Gsk3b, Cat, Sirt1, Sod2, Ucp2

Caption: Resveratrol (RES) reduces apurinic/apyrimidinic endonuclease 1–induced oxidative DNA damage. RES increases DJ-1 protein expression, promotes NF-E2-related factor 2 (Nrf2) dissociating from Kelch-like ECH- associated protein l and induces Nrf2/antioxidant response element–dependent antioxidant enzyme (heme oxygenase-1 and NAD(P)H quinone oxidoreductase 1) transcriptions, thus exerting antioxidant effects. RES reduces reactive oxygen species generation and enhances antioxidant enzyme activity through reduction in oxidized levels of DJ-1, inhibiting phosphatase and tensin homolog deleted on chromosome ten activity and phosphatidylinositol 3 kinase/protein kinase B survival pathway activation. RES increases the generation of endothelial nitric oxide synthase to prevent oxidative stress. RES diminishes the overload of Fe, Cu, As, and Al but increases Mg, Zn, and Se levels to exert an antioxidant role. RES activates peroxisome proliferator–activated receptor–gamma coactivator–1alpha and increases superoxide dismutase 2 and UCP2 levels to promote mitochondrial biogenesis and thus decreases oxidative stress.
Paper: Antioxidant and neuroprotective actions of resveratrol in cerebrovascular diseases. Qing Wang, et al. Front Pharmacol. 2022;13:948889. PMC9483202, F3
Pathway figure: Antioxidant and neuroprotective actions of resveratrol in cerebrovascular diseases
